MNXR180033: R08123_c

Reaction: ADP (MNXM40333) + 3-fluorocatechol (MNXM4986) = 6-Fluorocyclohexadiene-cis,cis-1,2-diol-1-carboxylate (MNXM6949)
Not balanced or not checked.
Compounds:
- ADP (MNXM40333; chebi:456216), C10H12N5O10P2, charge -3, SMILES NC1=NC=NC2=C1N=CN2[C@@H]1O[C@H](COP(=O)([O-])OP(=O)([O-])[O-])[C@@H](O)[C@H]1O
- 3-fluorocatechol (MNXM4986; chebi:39876), C6H5FO2, charge 0, SMILES OC1=CC=CC(F)=C1O
- 6-Fluorocyclohexadiene-cis,cis-1,2-diol-1-carboxylate (MNXM6949; chebi:80523), C7H7FO4, charge 0, SMILES O=C(O)[C@@]1(O)C(F)=CC=C[C@@H]1O
EC numbers: 1.3.1.-

The same reaction in each source database:
- ModelSEED rxn31728 (R08123_c): 6-Fluorocyclohexadiene-cis,cis-1,2-diol-1-carboxylate = ADP + 3-Fluorocatechol
